Technetium (99mTc) medronic acid
KEGG drug group DG01190

## Members
* D02029  Technetium Tc 99m medronate (USP)  <JP/US>
* D06038  Technetium Tc 99m medronate disodium (USAN)

## Comment
* ATC code: V09BA02
